# MELANOCORTIN signalling
Organism: Mus musculus
Source: CellChatDB v2

Ligand -> receptor pairs (+ joins subunits):
1. Pomc -> Mc1r (secreted signaling; KEGG: mmu04080)
2. Pomc -> Mc2r (secreted signaling; KEGG: mmu04080)
3. Pomc -> Mc3r (secreted signaling; KEGG: mmu04080; PMID 11024027)
4. Pomc -> Mc4r (secreted signaling; KEGG: mmu04080; PMID 11024027)
5. Pomc -> Mc5r (secreted signaling; KEGG: mmu04080)

Soluble antagonists: Agrp
Ligand-side genes: Pomc (Pro-opiomelanocortin)
Receptor genes: Mc1r (Melanocyte-stimulating hormone receptor); Mc2r (Adrenocorticotropic hormone receptor); Mc3r (Melanocortin receptor 3); Mc4r (Melanocortin receptor 4); Mc5r (Melanocortin receptor 5)